Working model of the yeast response to gene mistranslations
Low level genome mistranslations deregulate the transcriptome and translatome and generate proteotoxic stress in yeast. João A Paredes, et al. BMC Biol. 2012;10:55-55. PMC3391182, F7

Working model of the yeast response to gene mistranslations. Mistranslated proteins are folding substrates of molecular chaperones that compete with wild type client substrates for folding/refolding. Gradual accumulation of mistranslated proteins shifts the HSP-client binding equilibrium to the subpopulation of misfolded proteins, releasing client substrates from HSPs. This activates or inactivates natural HSP-client substrates depending on whether the HSP-client interaction is positive or negative. HSP substrate release deregulates cellular processes mediated by the HSP client proteins and remodels chaperone-chaperone networks, which are critical for cellular homeostasis. Increased protein folding/refolding and degradation increase ATP consumption leading to up-regulation of mitochondrial metabolism and ROS accumulation. Accumulation of mistranslated proteins in mitochondria also increases mitochondrial stress and ROS production. Mistranslated proteins that enter the secretory pathway accumulate in the ER and up-regulate ER resident chaperones, activating the UPR, further increasing ROS production. This leads to a deficit in protein secretion with consequences for cell membranes and cell wall structure and function. Aggregation of mistranslated proteins exacerbates proteotoxic stress, increases ATP consumption and activates the general stress response (ESR) through the transcription factors Msn2/4p and Yaps. Mistranslations also down-regulate ribosome biosynthesis, translational factors and CLIPS, exacerbating the negative consequences of mistranslations due to the critical role of CLIPS in folding newly synthesized proteins.
